Organism: Pseudomonas fluorescens (strain Pf0-1)

Sub-pathway: L-glutamate and succinate from L-arginine
Step 2 of 5: N-succinylarginine dihydrolase, gene astB (Pfl01_4281), UniProt Q3K886, EC 3.5.3.23
  N(2)-succinyl-L-arginine + 2 H2O + 2 H(+) = N(2)-succinyl-L-ornithine + 2 NH4(+) + CO2 [RHEA:19533]
  Evidence for the pathway: by sequence model
Step 4 of 5: N-succinylglutamate 5-semialdehyde dehydrogenase, gene astD (Pfl01_4282), UniProt Q3K885, EC 1.2.1.71
  N-succinyl-L-glutamate 5-semialdehyde + NAD(+) + H2O = N-succinyl-L-glutamate + NADH + 2 H(+) [RHEA:10812]
  Function: Catalyzes the NAD-dependent reduction of succinylglutamate semialdehyde into succinylglutamate.
  Evidence for the pathway: by sequence model
Step 5 of 5: Succinylglutamate desuccinylase, gene astE (Pfl01_4279), UniProt Q3K888, EC 3.5.1.96
  N-succinyl-L-glutamate + H2O = L-glutamate + succinate [RHEA:15169]
  Cofactors: Zn(2+)
  Function: Transforms N(2)-succinylglutamate into succinate and glutamate.
  Evidence for the pathway: by sequence model

Pathway: L-arginine degradation via AST pathway (amino-acid degradation) in Pseudomonas fluorescens (strain Pf0-1).
